Organism: Homo sapiens
Source: CORUM
Cell line: CHO cells
Purification: coimmunoprecipitation
Reference: PMID 19329486

Subunits (2):
- MC3R (melanocortin 3 receptor): Melanocortin receptor 3
- MRAP2 (melanocortin 2 receptor accessory protein 2): Melanocortin-2 receptor accessory protein 2

Complex: MC3R-MRAP2 complex
MRAP and MRAP2 can interact with all 5 melanocortin receptors (MCRs). This interaction results in MC2R surface expression and signaling. In contrast, MRAP and MRAP2 can reduce MC1R, MC3R, MC4R, and MC5R responsiveness to [Nle4,D-Phe7]alpha-melanocyte-stimulating hormone (NDP-MSH) (PMID: 19329486).
Functions: G protein-coupled receptor signaling pathway
